N-terminal methionine Nalpha-acetyltransferase NatB
EC 2.3.1.254
Class: Transferases > Acyltransferases > Transferring groups other than aminoacyl groups
Systematic name: acetyl-CoA:N-terminal Met-Asn/Gln/Asp/Glu-[protein] Met-Nalpha-acetyltransferase
Also called: NAA20 (gene name); NAA25 (gene name)

Reaction
(1) acetyl-CoA + an N-terminal L-methionyl-L-asparaginyl-[protein] = an N-terminal Nalpha-acetyl-L-methionyl-L-asparaginyl-[protein] + CoA
(2) acetyl-CoA + an N-terminal L-methionyl-L-glutaminyl-[protein] = an N-terminal Nalpha-acetyl-L-methionyl-L-glutaminyl-[protein] + CoA
(3) acetyl-CoA + an N-terminal L-methionyl-L-aspartyl-[protein] = an N-terminal Nalpha-acetyl-L-methionyl-L-aspartyl-[protein] + CoA
(4) acetyl-CoA + an N-terminal L-methionyl-L-glutamyl-[protein] = an N-terminal Nalpha-acetyl-L-methionyl-L-glutamyl-[protein] + CoA

Substrates
acetyl-CoA; N-terminal L-methionyl-L-asparaginyl-[protein]; N-terminal L-methionyl-L-glutaminyl-[protein]; N-terminal L-methionyl-L-aspartyl-[protein]; N-terminal L-methionyl-L-glutamyl-[protein]

Products
N-terminal Nalpha-acetyl-L-methionyl-L-asparaginyl-[protein]; CoA; N-terminal Nalpha-acetyl-L-methionyl-L-glutaminyl-[protein]; N-terminal Nalpha-acetyl-L-methionyl-L-aspartyl-[protein]; N-terminal Nalpha-acetyl-L-methionyl-L-glutamyl-[protein]

Comment
N-terminal acetylases (NATs) catalyse the covalent attachment of an acetyl moiety from acetyl-CoA to the free alpha-amino group at the N-terminus of a protein. This irreversible modification neutralizes the positive charge at the N-terminus and makes the N-terminal residue larger and more hydrophobic, and may also play a role in membrane targeting and gene silencing. The NatB complex is found in all eukaryotic organisms, and specifically targets N-terminal L-methionine residues attached to Asn, Asp, Gln, or Glu residues at the second position.

Orthologs
N-terminal acetyltransferase B complex catalytic subunit (NAA20, NAT3, K17972): human NAA20; budding yeast NAT3; Arabidopsis AT1G03150

History
EC 2.3.1.254 created 1989 as EC 2.3.1.88, part transferred 2016 to EC 2.3.1.254

References
Starheim KK et al. Identification of the human N(alpha)-acetyltransferase complex B (hNatB): a complex important for cell-cycle progression. Biochem J 415:325-31 (2008) PMID:18570629
Ferrandez-Ayela A et al. Mutation of an Arabidopsis NatB N-alpha-terminal acetylation complex component causes pleiotropic developmental defects. PLoS One 8:e80697 (2013) PMID:24244708
Lee KE et al. Synthetic lethal screen of NAA20, a catalytic subunit gene of NatB N-terminal acetylase in Saccharomyces cerevisiae. J Microbiol 52:842-8 (2014) PMID:25163837
